Organism: Homo sapiens

Regulation collected from pathway and interaction resources:
- PAIP2 (Polyadenylate-binding protein-interacting protein 2) inhibits [this gene product] [ELM, HINT, HPRD, IntAct, LMPID, Lit-BM-17, SPIKE, Wang; PMID 14685257, 16601676, 20096703, 11438674, 16804161, 17785442, 35511136, 37100772, 23964095]
- PAN3 (PAN2-PAN3 deadenylation complex subunit PAN3) activates [this gene product] [ELM, HINT, HPRD, IntAct, LMPID, Lit-BM-17, Wang; PMID 17595167, 18056425, 17785442, 23340509, 31104843]
- DDX3X (ATP-dependent RNA helicase DDX3X) activates [this gene product] [HINT, IntAct, SIGNOR; PMID 18596238, 21883093, 22872150]
- LARP4B (La-related protein 4B) activates [this gene product] [ELM, HINT, LMPID, SIGNOR; PMID 20573744, 33961781, 35044719]
- PAN2 (PAN2-PAN3 deadenylation complex catalytic subunit PAN2) activates [this gene product] [HINT, HPRD, Wang; PMID 17785442, 31104843, 14583602]
- CARM1 (Histone-arginine methyltransferase CARM1) acts on [this gene product] [HINT, HPRD, HPRD-phos; PMID 26551522, 11850402]
- MAP3K14 (Mitogen-activated protein kinase kinase kinase 14) acts on [this gene product] [PhosphoPoint, SPIKE; PMID 14743216, 17145710]
- MKRN1 (E3 ubiquitin-protein ligase makorin-1) activates [this gene product] [SIGNOR; PMID 31640799]
- MKRN3 (E3 ubiquitin-protein ligase makorin-3) inhibits [this gene product] [SIGNOR; PMID 33744966]
- NFX1 (Transcriptional repressor NF-X1) activates [this gene product] [ELM, LMPID, SIGNOR; PMID 17267499]
- Signalling regulators without a cited paper, each acts on [this gene product]: ATM [SPIKE]
- FOXP3 (Forkhead box protein P3) regulates transcription of [this gene product] [HTRIdb; PMID 20554955]
- hsa-miR-34c-5p targets the mRNA of [this gene product] [miRTarBase; PMID 26097561]
- BC200 acts on [this gene product] [lncrnadb; PMID 12162957]
- BCYRN1 acts on [this gene product] [LncRNADisease; PMID 7684772]
- Methylation at Arg455 by CARM1 [HPRD; PMID 11850402]
- Methylation at Arg460 by CARM1 [HPRD; PMID 11850402]
- Binding partners, no direction known: ANAPC5 [HPRD, Lit-BM-17; PMID 15082755]; ATXN2 [ELM, HINT, HPRD, IntAct, LMPID, Lit-BM-17, SPIKE; PMID 16554297, 20181956, 15663938, 17392519, 17145710]; BCAR3 [Adhesome, SPIKE; PMID 17353931, 17145710]; EIF4B [BioGRID, HPRD, Wang; PMID 11274152]; EIF4G2 [CA1, Cui2007, Wang; PMID 10944120, 9195926]; EIF4G3 [HPRD, SPIKE; PMID 9857202]; GSPT1 [HINT, HPRD, Lit-BM-17, SPIKE; PMID 10358005, 18256688, 20418951, 35271311, 18056425, 14685257, 16713569]; GSPT2 [ELM, HINT, HPRD, IntAct, LMPID, Lit-BM-17; PMID 14685257, 16554297, 18056425, 20418951, 10358005, 18447585, 23340509, 33961781, 35044719]; HNRNPD [HPRD, SPIKE; PMID 11051545, 16902409]; LARP4 [ELM, HINT, LMPID; PMID 21098120]; NCBP1 [HINT, IntAct; PMID 23665581, 32960270]; NDRG1 [HPRD, SPIKE; PMID 17220478, 17145710]; [this gene product] [HINT, HPRD, Lit-BM-17; PMID 10499800, 17785442, 20096703, 20098421, 23041282, 26551522, 28330993]; PAIP1 [BioGRID, ELM, HINT, HPRD, IntAct, LMPID, Lit-BM-17, SPIKE, Wang; PMID 11997512, 37487098, 14685257, 16554297, 11051545, 11287654, 24396066, 33876849, 33961781, 35271311, 9548260, 25266661, 17145710]; PAIP2B [ELM, HINT, HPRD, LMPID, Lit-BM-17; PMID 16804161, 33961781]; PCBP1 [HPRD, Lit-BM-17, SPIKE; PMID 10373504, 16713569]; PCBP2 [HPRD, Lit-BM-17, SPIKE; PMID 10373504, 16713569]; PXN [Adhesome, HPRD, Wang; PMID 11704675, 15831480]; RACK1 [Adhesome, HPRD; PMID 12388589]; STAU1 [HPRD, InnateDB, SPIKE; PMID 15121898, 16049941]; TNRC6A [ELM, HINT, Lit-BM-17; PMID 21063388, 20181956, 21984185, 28877994, 23172285]; TNRC6B [ELM, HINT, IntAct; PMID 21063388, 21981923]; TNRC6C [DIP, ELM, HINT, IntAct, Lit-BM-17; PMID 20098421, 19716330, 20181956, 21063388, 21981923, 23340509, 21984184]; TOB1 [ELM, HINT, LMPID, Lit-BM-17; PMID 17785442, 18056425, 20595394]; TOB2 [ELM, HINT, IntAct, LMPID; PMID 16554297, 17785442, 23340509, 35044719]; TTC3 [ELM, LMPID; PMID 16554297]; UPF1 [HINT, InnateDB; PMID 19417104, 23665581, 35271311]; USP10 [ELM, LMPID; PMID 16554297]; WBP4 [DOMINO, SPIKE; PMID 16055720]; WWOX [DOMINO, SPIKE; PMID 16055720]
- Binding partners, no direction known: YWHAG [HINT, HPRD, IntAct, SPIKE; PMID 15324660, 17353931, 17145710]

Intercellular roles and location: intracellular
SIGNOR pathways: COVID-19 Causal Network; SARS-CoV STRESS GRANULES
NetPath pathways: Thymic stromal lymphopoietin (TSLP)

Target: PABPC1
Identifier: P11940
Protein name: Polyadenylate-binding protein 1